# CAPZB
Organism: Homo sapiens

Complexes listed under this subunit:
1. CAPZA3-CAPZB complex: CAPZB, CAPZA3 [CORUM; PMID 28104696]
2. HT_SC_Cluster122: CAPZA2, CAPZB, CAPZA1, CAPZA3 [Compleat]
3. WASH complex: WASHC1, CAPZB, CAPZA1, WASHC5, WASHC4, WASHC2A, WASHC3, WASHC2C [Compleat; PMID 19922875]
4. WASH-CAPZalpa/beta complex: WASHC1, CAPZB, CAPZA1, WASHC5, WASHC4, WASHC3, WASHC2C [CORUM; PMID 20498093]
5. F-actin capping protein complex, CAPZA2 variant: CAPZA2, CAPZB [ComplexPortal; PMID 37228182, 14755292, 25207437]
6. F-actin capping protein complex: ADD1, ADD2, CAPG, CAPZA2, CAPZB, CAPZA1, MTPN, CAPZA3 [Compleat; PMID 16895918, 1322908, 8626479]
7. CAPZalpha-CAPZbeta complex: CAPZB, CAPZA1 [CORUM, ComplexPortal, Havugimana2012, hu.MAP2; PMID 20498093, 37228182, 14755292, 25207437]
8. RICH1/AMOT polarity complex, Flag-Rich1 precipitated: CAPZB, CAPZA1, AMOT, ARHGAP17, PALS1, PATJ, SH3KBP1, CD2AP [CORUM; PMID 16678097]
9. RICH1/AMOT polarity complex, Flag-Rich1 precipitated: CAPZA2, CAPZB, CAPZA1, AMOT, ARHGAP17, PALS1, PATJ, SH3KBP1, CD2AP [Compleat; PMID 16678097]
10. Dynactin complex (DCTN1, DCTN2, DCTN3, DCTN4, DCTN6, CAPZA1, CAPZB, ACTR1A): DCTN6, DCTN3, CAPZB, CAPZA1, ACTR1A, DCTN2, DCTN1, DCTN4 [Compleat; PMID 10074429]